Canto-Encalada2022-FBA of simultaneous degradation of ammonia and pollutants (BioModels BIOMD0000001061): Novobiocin biosynthesis
Organism: Nitrosomonas europaea
2 reactions and 4 genes.
The model assigns no subsystems; reactions are grouped by the KEGG pathway of their KEGG reaction, so a group may be only a fragment of its pathway.

- Nicotinamide adenine dinucleotide + Prephenate -> 3-(4-Hydroxyphenyl)pyruvate + CO2 + Nicotinamide adenine dinucleotide - reduced in the cytosol. Prephenate dehydrogenase (EC 1.3.1.12), encoded by ALW85_RS01780.
- 2-Oxoglutarate + L-Tyrosine <-> 3-(4-Hydroxyphenyl)pyruvate + L-Glutamate in the cytosol. Tyrosine transaminase (EC 2.6.1.1, 2.6.1.5, 2.6.1.57, 2.6.1.9), encoded by ALW85_RS04105 or ALW85_RS03390 or ALW85_RS01775.

Genes: ALW85_RS01780, ALW85_RS04105, ALW85_RS03390, ALW85_RS01775